microRNA: hsa-miR-664a-5p
Species: Homo sapiens
Database: miRTarBase
Content: experimentally tested microRNA to target interactions; genes are those of the organism named

Weak evidence from HITS-CLIP, PMID 19536157 (12):
BACE2, ERO1A, NLRC5, PDE1B, PEX11A, RANBP6, RRM2, SMIM14, SPN, VKORC1L1, ZNF598, ZNF71

Weak evidence from HITS-CLIP, PMID 21572407 (2):
- ORAI2 (ORAI calcium release-activated calcium modulator 2)
- RRP7A (ribosomal RNA processing 7 homolog A)

Weak evidence from HITS-CLIP, PMID 23313552 (29):
AEN, ALDH6A1, ALG10B, ALG14, ARSK, C21orf58, CHRNB1, CIAO2A, CTSS, DTWD2, ENPP1, HNRNPA1, HNRNPA1L2, IHO1, LPP, LRTOMT, NQO2, NSD1, OTUD3, RNF24, RSRC1, SLC66A1, TVP23C, UBE2D3, WDR77,
ZCCHC8, ZNF552, ZSCAN22, ZSWIM7

Weak evidence from HITS-CLIP, PMID 23824327 (22):
AGTRAP, ARHGEF39, CTNNBL1, DNPEP, FBXL16, FBXL2, FMC1-LUC7L2, GATA6, IBA57, LUC7L2, MAGEB4, PACS2, PDE4C, PIWIL1, POLQ, SERPINC1, TP53INP1, TRMT10B, ZNF419, ZNF429, ZNF44, ZNF610

Weak evidence from HITS-CLIP, PMID 27418678 (6):
CERS4, GARIN1A, LETMD1, MPI, OSTM1, STK4

Weak evidence from PAR-CLIP, PMID 20371350 (5):
LPCAT3, BACH1, P2RX3, UBE2N, RPLP0

Weak evidence from PAR-CLIP, PMID 21572407 (3):
- CRAMP1 (cramped chromatin regulator 1)
- LRRC58 (leucine rich repeat containing 58)
- RNF2 (ring finger protein 2)

Weak evidence from PAR-CLIP, PMID 22012620 (8):
COL9A2, LDHD, LPGAT1, MECP2, METTL8, NONO, SIX4, ZNF468

Weak evidence from PAR-CLIP, PMID 23446348 (24):
- CASP10 (caspase 10)
- LYRM7 (LYR motif containing 7)
- SPCS1 (signal peptidase complex subunit 1)
- VHLL (VHL like)
- FMC1 (formation of mitochondrial complex V assembly factor 1)
- MRM3 (mitochondrial rRNA methyltransferase 3)
- C15orf40 (chromosome 15 open reading frame 40)
- GTF3C6 (general transcription factor IIIC subunit 6)
- TRIM72 (tripartite motif containing 72)
- NPR1 (natriuretic peptide receptor 1)
- ABHD15 (abhydrolase domain containing 15)
- ST13 (ST13 Hsp70 interacting protein)
- PNPLA3 (patatin like domain 3, 1-acylglycerol-3-phosphate O-acyltransferase)
- SSBP2 (single stranded DNA binding protein 2)
- DIPK2B (divergent protein kinase domain 2B)
- NPFFR1 (neuropeptide FF receptor 1)
- PHAX (phosphorylated adaptor for RNA export)
- NOM1 (nucleolar protein with MIF4G domain 1)
- SLC35F6 (solute carrier family 35 member F6)
- NRIP2 (nuclear receptor interacting protein 2)
- RSL1D1 (ribosomal L1 domain containing 1)
- MRPL17 (mitochondrial ribosomal protein L17)
- DARS2 (aspartyl-tRNA synthetase 2, mitochondrial)
- ALOX5AP (arachidonate 5-lipoxygenase activating protein)

Weak evidence from PAR-CLIP, PMID 23592263 (4):
- AAR2 (AAR2 splicing factor)
- ADAR (adenosine deaminase RNA specific)
- EFNA1 (ephrin A1)
- IGF2BP3 (insulin like growth factor 2 mRNA binding protein 3)

Weak evidence from PAR-CLIP, PMID 24398324 (1):
SERPINH1

Weak evidence from PAR-CLIP, PMID 26701625 (4):
CAPN15, CENPO, RMND5A, SH3BGRL3

Weak evidence from PAR-CLIP, PMID 27292025 (13):
IMP4, ZNF878, HIVEP3, DSC3, KIF18B, NANOG, PROSER3, CFAP298, ZNF324B, PLEKHG2, NAA10, SMIM17, POLR1G
